An enzyme

Reaction
lithocholate + NAD+ = 3-oxo-5beta-cholan-24-oate + NADH + H+

Reactions in KEGG
Lithocholic acid + NAD+ <=> 3-Oxo-5beta-cholanate + NADH + H+ (R04139)

Substrates
lithocholate; NAD+

Products
3-oxo-5beta-cholan-24-oate; NADH; H+

Pathways
Secondary bile acid biosynthesis (map00121)

This enzyme is 3alpha-hydroxycholanate dehydrogenase (NAD+).
EC 1.1.1.52
Class: Oxidoreductases > Acting on the CH-OH group of donors > With NAD+ or NADP+ as acceptor
Systematic name: lithocholate:NAD+ 3-oxidoreductase
Also called: alpha-hydroxy-cholanate dehydrogenase; lithocholate:NAD+ oxidoreductase; 3alpha-hydroxycholanate dehydrogenase

Comment
Also acts on other 3alpha-hydroxysteroids with an acidic side-chain. cf. EC 1.1.1.392, 3alpha-hydroxycholanate dehydrogenase (NADP+).

Orthologs
3alpha-hydroxycholanate dehydrogenase (NAD+) (K22604)

History
EC 1.1.1.52 created 1961, modified 1976, modified 2016

References
HAYAISHI O et al. Reversible enzymatic oxidation of bile acids. Arch Biochem 56:554-5 (1955) PMID:14377608
